KRTDAP: pathway-derived functional interactions
Reactome functional interaction network. Organism: Homo sapiens.

- KRTDAP is acted on by [expression control] BATF, MEF2A, MEF2C, PAX5, RXRA, SPI1, STAT3, TAL1, TCF12, YY1, ZEB1.